Genome of the parasitoid wasp Cotesia chilonis sheds light on amino acid resource exploitation
Genome of the parasitoid wasp Cotesia chilonis sheds light on amino acid resource exploitation. Xinhai Ye, et al. BMC Biol. 2022;20:118. PMC9128236, F2

The amino acid biosynthetic pathway in the parasitoid wasp C. chilonis and its host C. suppressalis. The amino acid biosynthetic pathways were redrawn from the KEGG pathway, map01230. The pathway genes in gray are lost in both genomes of C. chilonis and C. suppressalis. The pathway genes in green are present in both genomes of C. chilonis and C. suppressalis. The pathway genes in orange are present in the genome of C. suppressalis but are lost in the genome of C. chilonis. The gene losses in the amino acid biosynthetic pathway of C. chilonis have disrupted the biosynthesis of ten amino acids (ASL-AA, Arg). However, the gene losses in the amino acid biosynthetic pathway of C. suppressalis have disrupted the biosynthesis of nine amino acids (ASL-AA), and the biosynthesis of these nine amino acids was thought to have been lost in the common ancestor of animals []. Gene copy number (GCN) of each pathway ortholog in C. chilonis and C. suppressalis was shown
